Curated chemical-gene interactions, Comparative Toxicogenomics Database
Organism: Mus musculus

Interactions in context:
- the compound inhibits the reaction [Antigens, Plant results in increased expression of CCL4 mRNA] (PMID 21334316)
- the compound inhibits the reaction [Antigens, Plant results in increased expression of CCL5 mRNA] (PMID 21334316)
- the compound inhibits the reaction [Antigens, Plant results in increased expression of IL10 mRNA] (PMID 21334316)
- the compound inhibits the reaction [Antigens, Plant results in increased expression of IL13 mRNA] (PMID 21334316)
- the compound inhibits the reaction [Antigens, Plant results in increased expression of IL18 mRNA] (PMID 21334316)
- the compound inhibits the reaction [Antigens, Plant results in increased expression of IL4 mRNA] (PMID 21334316)
- the compound inhibits the reaction [Antigens, Plant results in increased expression of IL5 mRNA] (PMID 21334316)
- the compound inhibits the reaction [Antigens, Plant results in increased expression of IL6 mRNA] (PMID 21334316)
- the compound inhibits the reaction [lipopolysaccharide, E coli O55-B5 results in increased expression of NOS2 mRNA] (PMID 24021941)
- the compound inhibits the reaction [lipopolysaccharide, E coli O55-B5 results in increased expression of NOS2 protein] (PMID 24021941)
- the compound inhibits the reaction [lipopolysaccharide, E coli O55-B5 results in increased expression of PTGS2 mRNA] (PMID 24021941)
- the compound inhibits the reaction [lipopolysaccharide, E coli O55-B5 results in increased expression of PTGS2 protein] (PMID 24021941)
- the compound inhibits the reaction [lipopolysaccharide, E coli O55-B5 affects the localization of RELA protein] (PMID 24021941)
- the compound inhibits the reaction [lipopolysaccharide, E coli O55-B5 results in increased phosphorylation of RELA protein] (PMID 24021941)
- the compound inhibits the reaction [Antigens, Plant results in increased expression of TNF mRNA] (PMID 21334316)
- the compound inhibits the reaction [lipopolysaccharide, E coli O55-B5 results in increased expression of TNF protein] (PMID 24021941)

Effects on cell and tissue processes:
- the compound inhibits the reaction [Ethanol results in increased fatty acid biosynthetic process], in Liver (PMID 29630881)
- the compound inhibits the reaction [Ethanol results in increased galactose metabolic process], in Liver (PMID 29630881)

Compound: zopolrestat (MeSH C067172)
